Pathway figure: De novo synthesis of Cer16:0 exacerbates atherosclerosis via IR
Paper: Exploring Ceramide C16:0 as a Novel Biomarker and Therapeutic Target for Atherosclerosis. Tingting Chen, et al. J Am Heart Assoc. 2026 Jan 06;15(2). PMC12919495, F3
Automatic matches of the figure's words to Homo sapiens gene names (unchecked): CERS6, CERS5, MAPK1, MAPK3, MAPK11, MAPK12, MAPK13, MAPK14, MAPK8, MAPK9, MAPK10, AKT1, AKT2, AKT3, PPA1, NPY4R, NPY4R2, PTPA

Caption: The de novo synthesis of Cer16:0 promotes IR through multiple mechanisms. It activates PPs (eg, PP1 or PP2A), leading to AKT dephosphorylation, and stimulates PKCζ to impair AKT phosphorylation, collectively suppressing the PI3K/AKT signaling pathway. Activation of the MAPK pathway further exacerbates IR. IR disrupts the MSRN, resulting in impaired cholesterol efflux, foam cell formation, and subsequent atherosclerosis progression. Additionally, IR reduces hepatic VLDL secretion, further accelerating atherosclerosis development. × represents inhibition. atherosclerosis atherosclerosis; AKT indicates protein kinase B; Cer16:0, ceramide C16; CoA, coenzyme A; IFN‐γ, interferon‐gamma; IR, insulin resistance; MAPK, mitogen‐activated protein kinase; MSRN, macrophage sterol‐responsive network; PKCζ, protein kinase zeta; PP, protein phosphatase; and VLDL, very low‐density lipoprotein
